MNXR194830: reaction in the MetaNetX namespace

Reaction: Gly-Lys-Pro-Ile-Leu-Phe-Phe-Arg-Leu-Lys(DNP)-D-Arg-amide + 7-methoxycoumarin-4-acetic acid = 7-Methoxycoumarin-4-acetyl-Gly-Lys-Pro-Ile-Leu-Phe-Phe-Arg-Leu-Lys(DNP)-D-Arg-amide + H2O
Not balanced or not checked.
Compounds:
- Gly-Lys-Pro-Ile-Leu-Phe-Phe-Arg-Leu-Lys(DNP)-D-Arg-amide (MNXM1137225; sabiorkM:31487)
- 7-methoxycoumarin-4-acetic acid (MNXM39133; chebi:51666), C12H10O5, charge 0, SMILES COC1=CC2=C(C=C1)C(CC(=O)O)=CC(=O)O2
- 7-Methoxycoumarin-4-acetyl-Gly-Lys-Pro-Ile-Leu-Phe-Phe-Arg-Leu-Lys(DNP)-D-Arg-amide (MNXM1137226; sabiorkM:31488)
- H2O (WATER; mnx:WATER), H2O, charge 0, SMILES [H]O[H]
EC numbers: 3.4.11

The same reaction in each source database:
- SABIO-RK 15370: H2O + 7-Methoxycoumarin-4-acetyl-Gly-Lys-Pro-Ile-Leu-Phe-Phe-Arg-Leu-Lys(DNP)-D-Arg-amide = 7-Methoxycoumarin-4-acetic acid + Gly-Lys-Pro-Ile-Leu-Phe-Phe-Arg-Leu-Lys(DNP)-D-Arg-amide
